Mterf4 (MGI:MGI:1918355)
GO-CAM causal activity model. Organism: Mus musculus.

Annotated activities:
- Mterf4 acts causally upstream of or within mitochondrial ribosome assembly [PMID 21531335]
- Mterf4 acts causally upstream of or within heart development (results in development of heart) [PMID 21531335]
- Mterf4 acts causally upstream of or within camera-type eye development (results in development of optic disc) [PMID 21531335]
- Mterf4 has rRNA binding [PMID 21531335]
Other statements:
- Mterf4 (located in mitochondrion) [PMID 21531335]